Pathway figure: Characters of Non-Coding RNAs and Their Biological Roles in Plant Development and Abiotic Stress Response
Paper: The Characters of Non-Coding RNAs and Their Biological Roles in Plant Development and Abiotic Stress Response. Xu Ma, et al. Int J Mol Sci. 2022 Apr;23(8):4124. PMC9032736, F4
Automatic matches of the figure's words to Homo sapiens gene names (unchecked): ARF4, ARF3

Caption: Pathway of miRNAs involved in plant floral development. MiR156, miR172, miR390, and their targets interact to form a complex network mediated by transcription factors. Note: → represents positive regulation, and ┤ represents negative regulation.
